Caption: A working hypothesis of the intracellular signal pathway of enocytoid lysis in response to PGs in Spodoptera exigua. Following bacterial challenge, PGs are produced and bind to membrane receptors (“GPCR”) on enocytoids, which activates phospholipase C (PLC) and releases inositol trisphosphate (IP3). The secondary messenger then up-regulates intracellular calcium level and activates protein kinase C (PKC). The activated PKC may induce opening of Na+ channels and increase osmotic pressure, which allows influx of water, responsible releasing prophenoloxidase (PPO) by lyzing the enocytoids.
Paper: Prostaglandins and Their Receptors in Insect Biology. David Stanley, et al. Front Endocrinol (Lausanne). 2011;2:105. PMC3356066, F5
Pathway figure: Working hypothesis of the intracellular signal pathway of enocytoid lysis in response to PGs in Spodoptera exigua
